Organism: Mus musculus

Receptors in cell-cell communication lists:
1. Glra1+Glrb: listed by CellChatDB v2; Glycine signalling; non-protein signaling; PMID 9131721
2. Glra2 (Glycine receptor subunit alpha-2): listed by CellChatDB v2; Glycine signalling; non-protein signaling; PMID 9131721

Ligand: Slc6a9+Shmt2